Compound: (R)-2,3-Dihydroxypropane-1-sulfonate
KEGG compound C19675
Also called: (R)-DHPS

Properties
  Formula: C3H8O5S
  Exact mass: 156.0092
  Mol weight: 156.16

Reactions
  (R)-2,3-Dihydroxypropane-1-sulfonate + 2 NAD+ + H2O <=> (2R)-3-Sulfolactate + 2 NADH + 2 H+ (R09545, EC 1.1.1.308)
  2-Oxo-3-hydroxypropane-1-sulfonate + NADH + H+ <=> (R)-2,3-Dihydroxypropane-1-sulfonate + NAD+ (R13575, EC 1.1.1.-)

Pathways
  Sulfoquinovose metabolism (map00566)
  Metabolic pathways (map01100)

Cross-references
  PubChem: 135626143
